beb (ZFIN:ZDB-GENE-070117-2237)
GO-CAM causal activity model. Organism: Danio rerio.

Annotated activities:
- ZDB-GENE-070117-2237 acts causally upstream of or within ventricular system development [mutant phenotype: PMID 9007242]
- ZDB-GENE-070117-2237 acts causally upstream of or within central nervous system maturation [mutant phenotype: PMID 9007242]